Glucose-6-phosphate isomerase (gene PGI, UniProt Q1JIS1, HMDBP13226); also called GPI, Phosphoglucose isomerase, Phosphohexose isomerase, PGI, PHI

Organism: Streptococcus pyogenes MGAS10270
EC: 5.3.1.9
Domains: PGI (PF00342)

Reactions:
Glucose 6-phosphate = Fructose 6-phosphate (experimental data)
Glucose 6-phosphate = beta-D-Glucose 6-phosphate (experimental data; R02739)
Glucose 6-phosphate = Beta-D-Fructose 6-phosphate (experimental data; R02740)
beta-D-Glucose 6-phosphate = Beta-D-Fructose 6-phosphate (experimental data; R03321)

Pathways:
Amino sugar and nucleotide sugar metabolism (map00520); Biosynthesis of secondary metabolites (map01110); Carbon metabolism (map01200); glycolysis; Glycolysis / Gluconeogenesis (map00010); Microbial metabolism in diverse environments (map01120); Pentose phosphate pathway (map00030); Starch and sucrose metabolism (map00500)

Gene Ontology:
Biological process: gluconeogenesis; glycolysis
Cellular component: cytoplasm
Molecular function: glucose-6-phosphate isomerase activity

References:
PMID 16636287